Caption: Liver X receptor perturbations of lipid metabolism in diabetic retinopathy. Under normal physiological conditions, transcriptional activity of LXRs is increased in response to elevated cellular levels of cholesterol. A high glucose environment attenuates activation of LXR, inducing the downregulations of transporters ABCA1 and ABCG1 on the cell membrane. Consequence of cellular cholesterol accumulation causes oxidative stress and inflammation in vascular endothelial cells. Furthermore, the increased expression level of VEGF downregulates tight junction proteins ZO-1 and occludin, leading to blood-retinal breakdown. LXR agonists can eventually reverse this pathological process. LXR: liver X receptor; RXR: retinoid X receptor; ABCA1: ATP-binding cassette subfamily A member 1; ABCG1: ATP-binding cassette subfamily G member 1; apo: apolipoprotein; ZO-1: zonula occludens-1.
Paper: Reverse Cholesterol Transport Pathway and Cholesterol Efflux in Diabetic Retinopathy. Xinyuan Zhang, et al. J Diabetes Res. 2021;2021:8746114. PMC8564209, F1
Pathway figure: Reverse Cholesterol Transport Pathway and Cholesterol Efflux in Diabetic Retinopathy
